triphenyltin
Rattus norvegicus, Comparative Toxicogenomics Database, MeSH C030665

Triphenyltin results in decreased expression of mRNA:
- Cxcl12, Ddx4, Etv5, Fgf2, Fshr, Gdnf, Inhbb, Insl3, Mki67, Pcna, Wt1, Zbtb16 (PMID 35489455)
- Cyp21a1, Hmgcr, Hmgcs1, Hsd17b7, Igf1, Ldlr, Nr4a1, Nr4a2, Nr4a3, Nr5a1, Ppard, Pparg (PMID 32504733)
- Cyp11a1, Cyp11b1, Hsd11b1, Hsd3b1, Scarb1, Star (PMID 31765896)

Triphenyltin results in decreased expression of protein:
- Cyp11a1, Cyp11b1, Hsd11b1, Hsd3b1, Ppargc1a, Scarb1, Sirt1, Star (PMID 31765896)
- Ldlr, Nr4a1, Pomc, Ppard (PMID 32504733)
- Mki67, Pcna (PMID 35489455)

Triphenyltin results in increased expression of mRNA:
- AGTR1, Hsd11b2, Nr4a2 (PMID 31765896)
- Sox9 (PMID 35489455)

Triphenyltin results in increased expression of protein:
- AGTR1, Hsd11b2, Nr4a2 (PMID 31765896)

Triphenyltin results in decreased phosphorylation of protein:
- Akt1 (PMID 31765896)

Triphenyltin affects the activity of protein:
- Cyp19a1 (PMID 20708649)

Triphenyltin results in decreased activity of protein:
- Nos1 (PMID 15464999)

Interactions in context:
- [triphenyltin co-treated with ethylene dimethanesulfonate] affects the phosphorylation of AKT1 protein (PMID 30772500)
- [triphenyltin co-treated with ethylene dimethanesulfonate] affects the phosphorylation of AKT2 protein (PMID 30772500)
- [triphenyltin co-treated with ethylene dimethanesulfonate] affects the expression of AMH mRNA (PMID 30772500)
- [triphenyltin co-treated with ethylene dimethanesulfonate] affects the expression of AMH protein (PMID 30772500)
- CALM1 protein inhibits the reaction [triphenyltin results in decreased activity of NOS1 protein] (PMID 15464999)
- triphenyltin inhibits the reaction [CALM1 protein binds to NOS1 protein] (PMID 15464999)
- [triphenyltin co-treated with ethylene dimethanesulfonate] affects the expression of CYP11A1 mRNA (PMID 30772500)
- [triphenyltin co-treated with ethylene dimethanesulfonate] affects the expression of CYP11A1 protein (PMID 30772500)
- [triphenyltin co-treated with ethylene dimethanesulfonate] affects the expression of CYP17A1 mRNA (PMID 30772500)
- [triphenyltin co-treated with ethylene dimethanesulfonate] affects the expression of DHH mRNA (PMID 30772500)
- [triphenyltin co-treated with ethylene dimethanesulfonate] affects the expression of DHH protein (PMID 30772500)
- [triphenyltin co-treated with ethylene dimethanesulfonate] affects the expression of FSHR mRNA (PMID 30772500)
- [triphenyltin co-treated with ethylene dimethanesulfonate] affects the expression of FSHR protein (PMID 30772500)
- [triphenyltin co-treated with ethylene dimethanesulfonate] affects the expression of HSD11B1 mRNA (PMID 30772500)
- [triphenyltin co-treated with ethylene dimethanesulfonate] affects the expression of HSD11B1 protein (PMID 30772500)
- [triphenyltin co-treated with ethylene dimethanesulfonate] affects the expression of HSD17B3 mRNA (PMID 30772500)
- [triphenyltin co-treated with ethylene dimethanesulfonate] affects the expression of HSD17B3 protein (PMID 30772500)
- [triphenyltin co-treated with ethylene dimethanesulfonate] affects the expression of HSD3B1 mRNA (PMID 30772500)
- [triphenyltin co-treated with ethylene dimethanesulfonate] affects the expression of HSD3B1 protein (PMID 30772500)
- [triphenyltin co-treated with ethylene dimethanesulfonate] affects the expression of LHB protein (PMID 30772500)
- [triphenyltin co-treated with ethylene dimethanesulfonate] affects the expression of LHCGR mRNA (PMID 30772500)
- [triphenyltin co-treated with ethylene dimethanesulfonate] affects the expression of LHCGR protein (PMID 30772500)
- [triphenyltin co-treated with ethylene dimethanesulfonate] affects the phosphorylation of MAPK1 protein (PMID 30772500)
- [triphenyltin co-treated with ethylene dimethanesulfonate] affects the phosphorylation of MAPK3 protein (PMID 30772500)
- [triphenyltin co-treated with ethylene dimethanesulfonate] affects the expression of SCARB1 mRNA (PMID 30772500)
- [triphenyltin co-treated with ethylene dimethanesulfonate] affects the expression of SCARB1 protein (PMID 30772500)

Effects on cell and tissue processes:
- [triphenyltin results in decreased expression of Corticosterone] which results in decreased corticosterone secretion, in Serum (PMID 31765896)
- [triphenyltin co-treated with ethylene dimethanesulfonate] affects DNA biosynthetic process, in Testis, Leydig Cells (PMID 30772500)
- [triphenyltin co-treated with ethylene dimethanesulfonate] affects maintenance of cell number, in Testis, Leydig Cells (PMID 30772500)
- triphenyltin results in increased negative regulation of testosterone secretion, in Testis, Serum (PMID 35489455)
- [triphenyltin co-treated with ethylene dimethanesulfonate] affects spermatogenesis, in Testis (PMID 30772500)
- 2-aminoethoxydiphenyl borate inhibits the reaction [triphenyltin affects synaptic transmission, glycinergic], in Spinal Cord, Neurons, Cells, Cultured (PMID 30439410)
- Dantrolene inhibits the reaction [triphenyltin affects synaptic transmission, glycinergic], in Spinal Cord, Neurons, Cells, Cultured (PMID 30439410)
- triphenyltin affects synaptic transmission, glycinergic, in Spinal Cord, Neurons, Cells, Cultured (PMID 30439410)
- triphenyltin inhibits the reaction [ethylene dimethanesulfonate results in increased testosterone secretion], in Serum (PMID 30772500)
